RHEA:69380: 2-hydroxy-4-methylpentanoate + O2 = 4-methyl-2-oxopentanoate + H2O2

Left side:
- 2-hydroxy-4-methylpentanoate [2-hydroxy-4-methylvalerate]: CHEBI:133577; formula C6H11O3, charge -1; SMILES CC(C)CC(O)C(=O)[O-]
- O2 [dioxygen]: CHEBI:15379; formula O2, charge 0; SMILES O=O
Right side:
- 4-methyl-2-oxopentanoate: CHEBI:17865; formula C6H9O3, charge -1; SMILES CC(C)CC(=O)C(=O)[O-]
- H2O2 [hydrogen peroxide]: CHEBI:16240; formula H2O2, charge 0; SMILES OO
Reaction SMILES (left to right): CC(C)CC(O)C(=O)[O-].O=O>>CC(C)CC(=O)C(=O)[O-].[H]OO[H]
Status: approved, chemically balanced.
Specific form of: a 2-hydroxy carboxylate + O2 = a 2-oxocarboxylate + H2O2 (RHEA:67936)

Enzymes curated in Swiss-Prot (1 proteins, 1 organisms):
- Arabidopsis thaliana (Mouse-ear cress): GLO3, Peroxisomal (S)-2-hydroxyacid oxidase GLO3 (Q24JJ8; physiological direction left-to-right; experimental; PMID:24408912)

Literature: PMID:24408912
